# UDP-N-acetylglucosamine transferase complex
Organism: Saccharomyces cerevisiae S288C
Complex Portal accession: CPX-1643
Assembly: Heterodimer

Catalyses the second step of eukaryotic N-linked glycosylation in endoplasmic reticulum, transferring an N-acetylglucosamine (GlcNAc) from UDP-GlcNAc to GlcNAc-PP-dolichol. Alg14 is a membrane protein that recruits the cytosolic Alg13 protein to the ER, Alg13 contains the catalytic domain of the UDP-GlcNAc transferase, but cytosolic Alg13 is not active unless bound to Alg14 at the ER membrane suggesting the formation of the Alg13/14 complex is crucial for UDP-GlcNAc transferase activity.

Gene Ontology: cytoplasmic side of Golgi membrane (GO:0098548); dolichol-linked oligosaccharide biosynthetic process (GO:0006488); UDP-N-acetylglucosamine transferase complex (GO:0043541); N-acetylglucosaminyldiphosphodolichol N-acetylglucosaminyltransferase activity (GO:0004577)

Components:
1. ALG14 (UDP-N-acetylglucosamine transferase subunit ALG14, UniProt P38242), 1 copy
2. ALG13 (UDP-N-acetylglucosamine transferase subunit ALG13, UniProt P53178), 1 copy

EC: 2.4.1.141
Rhea reactions: RHEA:23380
Evidence: physical interaction evidence used in manual assertion (ECO:0000353); intact:EBI-989509
References: PMID 16100110